# RafR regulon

Organism: Bifidobacterium dentium Bd1
Source: RegPrecise 3
Regulator type: Transcription factor
Regulation mode: activator
Size: 5 genes in 3 operons
Method: comparative genomics reconstruction; positions are relative to the first gene's start codon

Regulated operons:
- rafR. Site: GATTTTGTTATTCTGAGAAAGTA at -115 (score 5.3). Genes: rafR (BDP_2227): Raffinose utilization transcriptional regulator, ROK family.
- agaL. Site: TACTTTCCGAAAATAAGAAACAC at -106 (score 5.3). Genes: agaL (BDP_2229): Alpha-galactosidase (EC 3.2.1.22).
- rafB-rafC-rafD. Site: TACTTTCTCAGAATAACAAAATC at -159 (score 5.3). Genes: rafB (BDP_2226): Raffinose ABC transporter, substrate-binding protein; rafC (BDP_2225): Raffinose ABC transporter, permease protein 1; rafD (BDP_2224): Raffinose ABC transporter, permease protein 2.

Biological process: Raffinose utilization
Regulator family: ROK
Regulator locus tag: BDP_2227
Regulog: RafR - Bifidobacteriaceae
